MNXR131541: phosphate acyltransferase

Reaction: hexadecanoyl phosphate (MNXM159186) + acyl carrier protein = palmitoyl-[acyl-carrier protein] (MNXM728536) + phosphate (MNXM9)
Not balanced or not checked.
EC numbers: 2.3.1.274 (phosphate acyltransferase)

The same reaction in each source database:
- SABIO-RK 12851: Phosphate + Hexadecanoyl-[acp] = Holo-[acyl-carrier protein] + Palmitoylphosphate
